Molecular mechanism of necroptosis
Necroptosis molecular mechanisms: Recent findings regarding novel necroptosis regulators. Jinho Seo, et al. Exp Mol Med. 2021 Jun;53(6):1007-1017. PMC8166896, F1

TNF ligation induces complex I formation, which is composed of TRADD, TRAF2, cIAP1/2, RIPK1, TAK1, LUBAC, and the IKK complex, resulting in the activation of the NF-κB signaling pathway. When NF-κB target protein synthesis is inhibited by cycloheximide treatment, complex II a, consisting of TRADD, FADD, and caspase-8, is activated. Caspase-8, activated as part of complex II a, induces apoptosis through the cleavage of downstream molecules. The inhibition of RIPK1 ubiquitination or cytotoxicity-induced inhibition of phosphorylation, the early steps of TNF signaling, results in the induction of complex II b, which is composed of RIPK1, FADD, and caspase-8. Complex II b activation results in the induction of apoptosis through activated caspase-8. When caspase-8 is inhibited, RIPK1 and RIPK3 form necrosome complexes through homotypic interactions with RHIM, resulting in the activation of MLKL through a phosphorylation cascade. Phosphorylated MLKL undergoes oligomerization and migrates to the plasma membrane where it induces necroptosis by initiating membrane rupture or regulating ion flux. Death ligands, including FasL and TRAIL, initiate necroptosis by inducing necrosome complex formation. LPS, poly(I:C), double-stranded RNA, and viral RNA activate necroptosis by TRIF-mediated necrosome complex formation. Viral RNA or cellular endogenous RNA binding to ZBP1 results in RIPK1-independent necroptosis through the ZBP1–RIPK3 complex. Necroptosis factors are strictly regulated by ubiquitination, phosphorylation, glycosylation, and protein–protein interactions.

Candidate Homo sapiens genes, from OCR of the figure and alias matching: TAB2, TRAF2, SHARPIN, TNF, CYLD, SPATA2, OTULIN, TRADD, FADD, ZBP1, RIPK1, RIPK3, MLKL, MIB2, TLR3, OGT, PPM1B, AURKA, GSK3B, CDC37, TAM
Candidate Mus musculus genes, from OCR of the figure and alias matching: Tab2, Traf2, Sharpin, Tnf, Cyld, Spata2, Otulin, Tradd, Fadd, Fasl, Zbp1, Fas, Bc1, Ripk1, Ripk3, Mlkl, Tbk1, Mib2, Tlr3, Myc, Ogt, Ppm1b, Aurka, Gsk3b, Cdc37
